MNXR123887: squalene monooxygenase

Reaction: squalene + a reduced flavin + O2 = (S)-2,3-epoxysqualene + an oxidized flavin + H2O
Not balanced or not checked.
EC numbers: 1.14.14.17 (squalene monooxygenase)

The same reaction in each source database:
- MetaCyc SQUALENE-MONOOXYGENASE-RXN: squalene + dioxygen + a reduced [NADPH-hemoprotein reductase] => (3S)-2,3-epoxy-2,3-dihydrosqualene + H2O + an oxidized [NADPH-hemoprotein reductase]
